Causal activity model. Organism: Danio rerio.

1. activity of rab11a [mutant phenotype: PMID 40959816]
   is causally upstream of or within regulation of neuronal action potential [mutant phenotype: PMID 40959816]

Gene products: rab11a

Model: Regulation of neuronal action potential enabled by rab11a Drer